(2-amino-4-hydroxy-7,8-dihydropteridin-6-yl)methyl-trihydrogen-diphosphate (cpd16760) in ModelSEED biochemistry

Formed in:
- ATP + 2-amino-6-(hydroxymethyl)-7,8-dihydropteridin-4-ol <=> AMP + (2-amino-4-hydroxy-7,8-dihydropteridin-6-yl)methyl-trihydrogen-diphosphate (rxn12953)
Consumed in:
- ABEE + (2-amino-4-hydroxy-7,8-dihydropteridin-6-yl)methyl-trihydrogen-diphosphate <=> PPi + Dihydropteroate (rxn12954)